Organism: Streptococcus uberis (strain ATCC BAA-854 / 0140J)

Sub-pathway: L-asparagine from L-aspartate (ammonia route)
Step 1 of 1: Aspartate--ammonia ligase, gene asnA (SUB1323), UniProt B9DUY5, EC 6.3.1.1
  L-aspartate + NH4(+) + ATP = L-asparagine + AMP + diphosphate + H(+) [RHEA:11372]
  Location: Cytoplasm
  Evidence for the pathway: by sequence model

Pathway: L-asparagine biosynthesis (amino-acid biosynthesis) in Streptococcus uberis (strain ATCC BAA-854 / 0140J).
